# COL1A1
Organism: Homo sapiens
Protein name: Collagen alpha-1(I) chain

Receptors in cell-cell communication lists:
DDR1 (Epithelial discoidin domain-containing receptor 1): listed by Baccin 2019 (via LIANA), CellTalkDB, Cellinker (via LIANA), ConnectomeDB2025, EMBRACE (via LIANA), HPMR (via LIANA), ICELLNET v2, LIANA consensus, LRdb, NicheNet v1, NicheNet v2, OmniPath ligrecextra, Ramilowski 2015, Raredon 2019, connectomeDB2020, iTALK; ECM interaction: COL; secreted ligand; literature supported; stimulation; Collagens; PMID 16626936, 9659900, 21421911, 16440311, 9659899, 21815193, 17318226
DDR2 (Discoidin domain-containing receptor 2): listed by Baccin 2019 (via LIANA), CellTalkDB, Cellinker (via LIANA), ConnectomeDB2025, EMBRACE (via LIANA), HPMR (via LIANA), ICELLNET v2, LIANA consensus, LRdb, NicheNet v1, NicheNet v2, OmniPath ligrecextra, Ramilowski 2015, Raredon 2019, connectomeDB2020, iTALK; ECM interaction: COL; secreted ligand; literature supported; stimulation; Collagens; PMID 16626936, 9659900, 12611880, 9659899, 16884738, 17318226
CD44 (CD44 antigen): listed by Baccin 2019 (via LIANA), CellChatDB (via LIANA), CellChatDB v2, CellTalkDB, Cellinker (via LIANA), ConnectomeDB2025, EMBRACE (via LIANA), LIANA consensus, LRdb, NicheNet v1, NicheNet v2, OmniPath ligrecextra, Ramilowski 2015, connectomeDB2020, iTALK; COLLAGEN signalling; ecm-receptor; KEGG: hsa04512; secreted ligand; literature supported; predicted; stimulation; PMID 1730778, 16189514
CD36 (Platelet glycoprotein 4): listed by Baccin 2019 (via LIANA), CellTalkDB, Cellinker (via LIANA), EMBRACE (via LIANA), LIANA consensus, LRdb, NicheNet v1, NicheNet v2, OmniPath ligrecextra, Ramilowski 2015, connectomeDB2020, iTALK; secreted ligand; literature supported; predicted; PMID 2468670
ITGA11 (Integrin alpha-11): listed by CellTalkDB, ConnectomeDB2025, EMBRACE (via LIANA), HPMR (via LIANA), LRdb, NicheNet v1, NicheNet v2, OmniPath ligrecextra, Ramilowski 2015, Raredon 2019, connectomeDB2020, iTALK; secreted ligand; inferred from the human pair; literature supported; stimulation; Collagens; PMID 7688313, 10464311, 11856343, 11359786, 2156854
ITGB1 (Integrin beta-1): listed by CellTalkDB, ConnectomeDB2025, EMBRACE (via LIANA), HPMR (via LIANA), LRdb, NicheNet v1, NicheNet v2, OmniPath ligrecextra, Ramilowski 2015, Raredon 2019, connectomeDB2020, iTALK; secreted ligand; inferred from the human pair; literature supported; stimulation; Collagens; PMID 7688313, 10464311, 31987794, 7716514
CD93 (Complement component C1q receptor): listed by Baccin 2019 (via LIANA), CellTalkDB, Cellinker (via LIANA), EMBRACE (via LIANA), LIANA consensus, LRdb, NicheNet v2, OmniPath ligrecextra, Ramilowski 2015, connectomeDB2020, iTALK; secreted ligand; literature supported; PMID 1377218, 16189514
ITGA2 (Integrin alpha-2): listed by CellTalkDB, ConnectomeDB2025, EMBRACE (via LIANA), LRdb, NicheNet v1, NicheNet v2, OmniPath ligrecextra, Ramilowski 2015, Raredon 2019, connectomeDB2020, iTALK; secreted ligand; literature supported; stimulation; Collagens; PMID 7688313, 11359786, 11856343, 2156854, 16043429, 33026975, 10617582
ITGA5 (Integrin alpha-5): listed by CellTalkDB, Cellinker (via LIANA), EMBRACE (via LIANA), LIANA consensus, LRdb, NicheNet v1, NicheNet v2, OmniPath ligrecextra, Ramilowski 2015, connectomeDB2020, iTALK; secreted ligand; literature supported; predicted; stimulation; PMID 1693626, 16189514
ITGA1 (Integrin alpha-1): listed by CellTalkDB, ConnectomeDB2025, EMBRACE (via LIANA), LRdb, NicheNet v1, NicheNet v2, OmniPath ligrecextra, Ramilowski 2015, iTALK; putative; PMID 10464311, 16043429, 10617582
ITGAV (Integrin alpha-V): listed by CellTalkDB, ConnectomeDB2025, EMBRACE (via LIANA), LRdb, NicheNet v1, NicheNet v2, OmniPath ligrecextra, Ramilowski 2015, iTALK; putative; stimulation; PMID 1693626
TMPRSS6 (Transmembrane protease serine 6): listed by Baccin 2019 (via LIANA), CellTalkDB, Cellinker (via LIANA), EMBRACE (via LIANA), LRdb, NicheNet v2, OmniPath ligrecextra, Ramilowski 2015, iTALK; literature supported; PMID 26198319, 32196115, 12149247, 16189514
GP6 (Platelet glycoprotein VI): listed by CellChatDB (via LIANA), CellChatDB v2, ConnectomeDB2025, LIANA consensus, NicheNet v1, NicheNet v2, OmniPath ligrecextra, connectomeDB2020; COLLAGEN signalling; ecm-receptor; KEGG: hsa04512; secreted ligand; stimulation; PMID 10961879, 35245360
FLT4 (Vascular endothelial growth factor receptor 3): listed by CellTalkDB, EMBRACE (via LIANA), LIANA consensus, LRdb, OmniPath ligrecextra, Ramilowski 2015, iTALK; putative; PMID 32196115
ITGA11+ITGB1: listed by CellChatDB (via LIANA), CellChatDB v2, CellPhoneDB (via LIANA), Cellinker (via LIANA), ICELLNET (via LIANA), LIANA consensus, OmniPath ligrecextra; COLLAGEN signalling; ecm-receptor; KEGG: hsa04512; stimulation; PMID 10464311, 7688313, 16988024, 26857815, 15147720, 21421911, 30808244, 12496264
ITGA2+ITGB1: listed by CellChatDB (via LIANA), CellChatDB v2, CellPhoneDB (via LIANA), Cellinker (via LIANA), ICELLNET (via LIANA), LIANA consensus, OmniPath ligrecextra; COLLAGEN signalling; ecm-receptor; KEGG: hsa04512; stimulation; PMID 35267698, 11856343, 7688313, 16988024, 26857815, 15147720, 2156854, 21421911, 11359786
SDC1 (Syndecan-1): listed by CellChatDB (via LIANA), CellChatDB v2, Cellinker (via LIANA), LIANA consensus, NicheNet v1, NicheNet v2, OmniPath ligrecextra; COLLAGEN signalling; ecm-receptor; KEGG: hsa04512; stimulation; PMID 1969657
ITGA10+ITGB1: listed by CellChatDB (via LIANA), CellChatDB v2, CellPhoneDB (via LIANA), ICELLNET (via LIANA), LIANA consensus, OmniPath ligrecextra; COLLAGEN signalling; ecm-receptor; KEGG: hsa04512; PMID 15147720, 21421911, 16988024, 26857815
ITGA1+ITGB1: listed by CellChatDB (via LIANA), CellChatDB v2, CellPhoneDB (via LIANA), ICELLNET (via LIANA), LIANA consensus; COLLAGEN signalling; ecm-receptor; KEGG: hsa04512
ITGA3+ITGB1: listed by CellChatDB (via LIANA), CellChatDB v2, LIANA consensus, OmniPath ligrecextra; COLLAGEN signalling; ecm-receptor; KEGG: hsa04512
ITGA9+ITGB1: listed by CellChatDB (via LIANA), CellChatDB v2, LIANA consensus, OmniPath ligrecextra; COLLAGEN signalling; ecm-receptor; KEGG: hsa04512
ITGAV+ITGB8: listed by CellChatDB (via LIANA), CellChatDB v2, LIANA consensus, OmniPath ligrecextra; COLLAGEN signalling; ecm-receptor; KEGG: hsa04512
SDC4 (Syndecan-4): listed by CellChatDB (via LIANA), CellChatDB v2, OmniPath ligrecextra; COLLAGEN signalling; ecm-receptor; KEGG: hsa04512; stimulation
ITGA10 (Integrin alpha-10): listed by NicheNet v1, NicheNet v2
ITGA3 (Integrin alpha-3): listed by NicheNet v1, NicheNet v2
ITGA9 (Integrin alpha-9): listed by NicheNet v1, NicheNet v2
ITGB1+ITGA1: listed by CellPhoneDB v5, ICELLNET v2; Adhesion by Collagen/Integrin; adhesion-adhesion; ECM interaction: COL; PMID 15147720, 26857815, 16988024, 21421911
ITGB1+ITGA10: listed by CellPhoneDB v5, ICELLNET v2; Adhesion by Collagen/Integrin; adhesion-adhesion; ECM interaction: COL; PMID 15147720, 26857815, 16988024, 21421911
ITGB1+ITGA11: listed by CellPhoneDB v5, ICELLNET v2; Adhesion by Collagen/Integrin; adhesion-adhesion; ECM interaction: COL; PMID 15147720, 26857815, 16988024, 21421911
ITGB1+ITGA2: listed by CellPhoneDB v5, ICELLNET v2; Adhesion by Collagen/Integrin; adhesion-adhesion; ECM interaction: COL; PMID 15147720, 26857815, 16988024, 21421911
ITGB8 (Integrin beta-8): listed by NicheNet v1, NicheNet v2
LAIR1 (Leukocyte-associated immunoglobulin-like receptor 1): listed by Cellinker (via LIANA), ConnectomeDB2025; PMID 16754721
MAG (Myelin-associated glycoprotein): listed by NicheNet v1; predicted
OSCAR (Osteoclast-associated immunoglobulin-like receptor): listed by ConnectomeDB2025; inferred from the human pair; PMID 21841309